UMP biosynthesis via de novo pathway in Nocardia farcinica (strain IFM 10152)

Class: Pyrimidine metabolism

Sub-pathway: (S)-dihydroorotate from bicarbonate
Step 2 of 3: Aspartate carbamoyltransferase catalytic subunit, gene pyrB (NFA_36230), UniProt Q5YTM0, EC 2.1.3.2
  carbamoyl phosphate + L-aspartate = N-carbamoyl-L-aspartate + phosphate + H(+) [RHEA:20013]
  Evidence for the pathway: by sequence model

Sub-pathway: orotate from (S)-dihydroorotate (quinone route)
Step 1 of 1: Dihydroorotate dehydrogenase (quinone), gene pyrD (NFA_29160), UniProt Q5YVM8, EC 1.3.5.2
  (S)-dihydroorotate + a quinone = orotate + a quinol [RHEA:30187]
  Cofactors: FMN
  Location: Cell membrane; Peripheral membrane protein
  Evidence for the pathway: by sequence model
